Enzyme: beta-chamigrene synthase
EC 4.2.3.78
Class: Lyases > Carbon-oxygen lyases > Acting on phosphates
Systematic name: (2E,6E)-farnesyl diphosphate lyase (cyclizing, (+)-beta-chamigrene-forming)

## Reaction
* (2E,6E)-farnesyl diphosphate = (+)-beta-chamigrene + diphosphate

## Reactions in KEGG
* trans,trans-Farnesyl diphosphate <=> (+)-beta-Chamigrene + Diphosphate (R10598)

## Substrates
* (2E,6E)-farnesyl diphosphate

## Products
* (+)-beta-chamigrene; diphosphate

## Pathways
* Sesquiterpenoid and triterpenoid biosynthesis (map00909)

## Comment
* The recombinant enzyme from the plant Arabidopsis thaliana produces 27.3% (+)-alpha-barbatene, 17.8% (+)-thujopsene and 9.9% (+)-beta-chamigrene [1] plus traces of other sesquiterpenoids [2]. See EC 4.2.3.69 (+)-alpha-barbatene synthase, and EC 4.2.3.79 thujopsene synthase.

## Orthologs
* (+)-alpha-barbatene/beta-chamigrene/thujopsene synthase (BS, TPS11, K15799): Arabidopsis AT5G44630

## History
* EC 4.2.3.78 created 2011

## References
* Wu S et al. Surrogate splicing for functional analysis of sesquiterpene synthase genes. Plant Physiol 138:1322-33 (2005) PMID:15965019
* Tholl D et al. Two sesquiterpene synthases are responsible for the complex mixture of sesquiterpenes emitted from Arabidopsis flowers. Plant J 42:757-71 (2005) PMID:15918888
